A human disease entry

Genes
- AP1S1 (adaptor related protein complex 1 subunit sigma 1)

Pathways
- Lysosome (hsa04142)

Networks
- Lysosome biogenesis (nt06550)

The disease described above: MEDNIK syndrome
KEGG disease H02220
Also called: Erythrokeratodermia variabilis type 3
Category: Congenital malformation

MEDNIK syndrome (mental retardation, enteropathy, deafness, peripheral neuropathy, ichthyosis, keratodermia) is a rare autosomal recessive neurocutaneous disease. MEDNIK syndrome is caused by AP1S1 gene mutations, encoding the subunit of the AP-1 complex, which plays a crucial role in clathrin coat assembly and mediates trafficking between trans-Golgi network, endosomes and the plasma membrane.

Classification
- Human diseases in ICD-11 classification > 20 Developmental anomalies > Multiple developmental anomalies or syndromes > LD2H  Syndromic genetic deafness
- Pathway-based classification of diseases > Cellular processes > nt06550  Lysosome biogenesis

Cross-references
- ICD-11: LD2H.Y
- MeSH: C563739
- OMIM: 609313

References
- Montpetit A et al. Disruption of AP1S1, causing a novel neurocutaneous syndrome, perturbs development of the skin and spinal cord. PLoS Genet 4:e1000296 (2008) doi:10.1371/journal.pgen.1000296
- Martinelli D et al. MEDNIK syndrome: a novel defect of copper metabolism treatable by zinc acetate therapy. Brain 136:872-81 (2013) doi:10.1093/brain/awt012
